Alkaline protease 1 (gene ALP1, UniProt P28296, HMDBP12687); also called ALP, Aspergillopeptidase B, Aspergillus proteinase B, Elastase, Elastinolytic serine proteinase, Oryzin

Organism: Aspergillus fumigatus Af293
EC: 3.4.21.63
Specific function: Secreted alkaline protease that allows assimilation of proteinaceous substrates. Acts as a significant virulence factor in invasive aspergillosis. Involved in immune evasion from the human and mice complement systems during infection. Efficiently cleaves important components of the complement cascade such as such as C3, C4, C5, and C1q, as well as IgG, which leads to down-regulation of complement activation at the hyphal surface.
Domains: Peptidase_S8 (PF00082), Inhibitor_I9 (PF05922)

Associated metabolites
Bz-Arg-OEt

Gene Ontology
Biological process: pathogenesis; complement activation; elastin catabolic process; evasion of host immune response via regulation of host complement system; protein catabolic process
Cellular component: extracellular space; extracellular region
Molecular function: serine-type peptidase activity; peptidase activity; serine-type endopeptidase activity; fibrinogen binding; IgE binding

References
PMID 16372009, PMID 1601287, PMID 8500876, PMID 10677362, PMID 19564390, PMID 19564385, PMID 20498262